CXCR2: pathway-derived functional interactions
Reactome functional interaction network. Organism: Homo sapiens.

- CXCR2 acts on [activation] GRK6.
- CXCR2 acts on [catalysis] IRS1, IRS2, PIK3CB, SHC1, SLA2, SOS1, SOS2.
- CXCR2 is acted on by [activation] DNM1, PPP2CA, PPP2R1A, RAB11A, RAB5A, RAB7A.
- CXCR2 is acted on by [expression control] SPI1.
- CXCR2 is functionally linked, without direction, to [same complex, shared input] ARRB1, ARRB2, CCL18, CCL20, CCL21, CCL26, CCL27, CX3CL1, CXCL1, CXCL2, CXCL3, CXCL5, CXCL6, CXCL8, CXCR1, GNA15, GNAI1, GNAI2, GNAI3, GNAT3, GNB1, GNG2, IL10RA, IL11RA, IL13RA1, IL13RA2, IL15, IL20RA, IL21, IL23A, IL2RA, IL3RA, IL4R, IL5RA, IL6ST, PF4, PPBP, VASP.
- CXCR2 is functionally linked, without direction, to [same complex] GNB3, GNG10, GNG12, GNG3, GNG4, GNG5, GNG7, GNG8.
- CXCR2 is functionally linked, without direction, to [shared input] GNA14.
- CXCR2 is inhibited by (-) [inhibition] GPSM1, GPSM3.